One subsystem of iKS1317 (BioModels BIOMD0000001087), a genome-scale metabolic model of an unnamed organism: 2 reactions and 5 genes.
The model assigns no subsystems; reactions are grouped by the KEGG pathway of their KEGG reaction, so a group may be only a fragment of its pathway.

reaction | equation | compartment | EC | gene rule | PMID
2-oxopent-4-enoate hydratase | H2O + 2-oxopent-4-enoate -> 4-hydroxy-2-ketovalerate | cytoplasm | 4.2.1.80 | SCP1299 or SCP155c | -
cyclase | 4-hydroxy-2-ketovalerate -> Acetaldehyde + Pyruvate | cytoplasm | 4.1.3.39 | SC4G6.17c or SCP1301 or SCP153c | -

Genes: SC4G6.17c, SCP1301, SCP153c, SCP1299, SCP155c

Subsystem: Xylene degradation